Schematic representation of the carbon catabolic pathway, the bifid shunt, and oxalic acid degradation
Adaptation and Response of Bifidobacterium animalis subsp. lactis to Bile: a Proteomic and Physiological Approach . Borja Sánchez, et al. Appl Environ Microbiol. 2007 Nov;73(21):6757-6767. PMC2074956, F3

Schematic representation of the carbon catabolic pathway, the bifid shunt, and oxalic acid degradation. Enzymes that are involved in the general bile salt response in B. animalis are marked with gray circles. Abbreviations: AckA, acetate kinase; Adh2, aldehyde-alcohol dehydrogenase 2; Aga, α-galactosidase; Agl, α-glucosidase; Frc, formyl-CoA transferase; GalE1, UDP-glucose 4-epimerase; Gap, glyceraldehyde-3-phosphate dehydrogenase C; GlkA, glucokinase; Gnt, 6-phosphogluconate dehydrogenase; Gpi, glucose 6-phosphate isomerase; Ldh2, lactate dehydrogenase; Oxc, oxalyl-CoA decarboxylase; Pgm, phosphoglucomutase; Pfl, formate acetyltransferase; Tal, transaldolase; Tkt, transketolase; UgpA, UTP-glucose-1-phosphate uridylyltransferase; Xfp, xylulose-5-phosphate/fructose-6-phosphate phosphoketolase; Zwf2, glucose-6-phosphate 1-dehydrogenase; Pi, phosphate.

Automatic matches of the figure's words to Homo sapiens gene names (unchecked): AGA, GPI, BAS
